13-Dihydrodaunorubicin (cpd09182) in ModelSEED biochemistry

formula C27H32NO10, charge 1, mass 530.0; SMILES COc1cccc2c(O)c3c(c(O)c12)C(=O)C1=C(C[C@@](O)(C(C)O)C[C@@H]1O[C@H]1C[C@H]([NH3+])[C@H](O)[C@H](C)O1)C3=O; InChIKey BVGNXMLARUJGNP-FKKRWUELSA-O

Synonyms: (1S,3S)-3,5,12-trihydroxy-3-(1-hydroxyethyl)-10-methoxy-6,11-dioxo-1,2,3,4,6,11-hexahydrotetracen-1-yl 3-azaniumyl-2,3,6-trideoxy-alpha-L-lyxo-hexopyranoside; daunorubicinol

KEGG C12430; MetaCyc CPD-15735; ChEBI 75296

Formed in:
- Feudomycin A => 13-Dihydrodaunorubicin (rxn04520)
- NADPH + O2 + H+ + Feudomycin A => H2O + NADP + 13-Dihydrodaunorubicin (rxn39753, EC 1.14.13.181)
- S-Adenosyl-L-methionine + 13-Dihydrocarminomycin <=> S-Adenosyl-homocysteine + H+ + 13-Dihydrodaunorubicin (rxn44833)
- NADPH + H+ + Daunomycin <=> NADP + 13-Dihydrodaunorubicin (rxn55478)
Consumed in:
- 13-Dihydrodaunorubicin => 2 H+ + Daunomycin (rxn04521)
- NADPH + O2 + H+ + 13-Dihydrodaunorubicin => 2 H2O + NADP + Daunomycin (rxn39754, EC 1.14.13.181)